norpA, no receptor potential A (Drosophila melanogaster)
========================================================

Lipid-related gene in the LIPID MAPS Proteome Database (LMP008788). Gene ID 31376. UniProt P13217, X2JCI4.

Synonyms: anon-EST:Posey221; CdkA; CG3620; DIP2; Dmel\CG3620; MRE18; nofC; NorpA; NORPA; PI-PLC; PLC; PLC-beta; PLCbeta; rof; x12; x13; x16; x24
Map Location: 4B6-4C1
Catalytic Activity: 1-phosphatidyl-1D-myo-inositol 4,5- bisphosphate + H(2)O = 1D-myo-inositol 1,4,5-trisphosphate + diacylglycerol.
Similarity: Contains 1 C2 domain.
Similarity: Contains 1 PI-PLC X-box domain.
Similarity: Contains 1 PI-PLC Y-box domain.
Similarity: Contains C2 domain.
Similarity: Contains Cdomain.
Similarity: Contains PI-PLC X-box domain.
Similarity: Contains PI-PLC Y-box domain.
GO function: calcium ion binding (IEA); phosphatidylinositol phospholipase C activity (IEA); signal transducer activity (IEA)
GO process: intracellular signal transduction (IEA); lipid catabolic process (IEA)
Domains: C2 domain; EF-hand domain pair; PLC-like phosphodiesterase, TIM beta/alpha-barrel domain; Phosphatidylinositol-4, 5-bisphosphate phosphodiesterase beta; Phosphatidylinositol-4, 5-bisphosphate phosphodiesterase beta, conserved site; Phosphoinositide phospholipase C family; Phospholipase C, phosphatidylinositol-specific , X domain; Phospholipase C, phosphatidylinositol-specific, Y domain; Phospholipase C, phosphoinositol-specific, EF-hand-like; Pleckstrin homology-like domain